Reaction class: C8x-C8y:*-O1a:C8x+C8y-C8x+C8y; C8y-C8y:S4a+*-*+O1a:C8x+C8y-C8y+C8y
KEGG reaction class RC01919 (atom-type changes at the reaction centre, the different atoms and the matched atoms)

[Substrate-product pairs]
* Naphthalene-1,2-diol / 1-Naphthalenesulfonic acid
* 1,6-Naphthalenedisulfonic acid / 1,2-Dihydroxynaphthalene-6-sulfonate

[Reactions]
* 1,6-Naphthalenedisulfonic acid + Oxygen <=> 1,2-Dihydroxynaphthalene-6-sulfonate + Sulfite (R07682)
* 1-Naphthalenesulfonic acid + Oxygen <=> Naphthalene-1,2-diol + Sulfite (R07698)
